Complex: APBB1-APP695-LRP1 complex
Species: Homo sapiens
Database: CORUM
Description: Splice variant 4 (P05067-4) of APP was shown to be subunit of the protein complex.
Synonyms: APP695-FE65-LRP1 complex
Functions: protein processing
Cell line: HEK 293 cells
Purification: coimmunoprecipitation; pull down
Reference: PMID 15115822

Subunits (3):
- LRP1 (LDL receptor related protein 1): Prolow-density lipoprotein receptor-related protein 1
- APP (amyloid beta precursor protein): Amyloid-beta precursor protein
- APBB1 (amyloid beta precursor protein binding family B member 1): Amyloid beta precursor protein binding family B member 1
